EC 3.1.1.25: 1,4-lactonase (BRENDA) (part 4 of 4)

Protein in Rattus norvegicus: studied in [Fishbein 1966a, Fishbein 1966b]; Pon3 (Q68FP2) (male Wistar rats) [Rodrigo 2003]
Substrates and products in Rattus norvegicus: gamma-butyrolactone + H2O <=> gamma-hydroxybutyrate [Fishbein 1966a, Fishbein 1966b]; gamma-caprolactone + H2O <=> gamma-hydroxycaproate [Fishbein 1966a]; gamma-octalactone + H2O <=> 4-hydroxyoctanoate [Fishbein 1966a]; gamma-valerolactone + H2O <=> gamma-hydroxyvalerate [Fishbein 1966a]; gamma-caprolactone + H2O -> gamma-hydroxycaproate [Fishbein 1966b]; gamma-octalactone + H2O -> 4-hydroxyoctanoate [Fishbein 1966b]; gamma-valerolactone + H2O -> gamma-hydroxyvalerate [Fishbein 1966b]; dihydrocoumarin + H2O -> 3-(2-hydroxyphenyl)propanoic acid [Rodrigo 2003]
Metals and ions in Rattus norvegicus: Ca2+ (activates, hydrolysis is maximal at 0.01 mM , lactonization is maximal with 10 mM) [Fishbein 1966b]
Inhibitors (-) in Rattus norvegicus: EDTA [Fishbein 1966a]; eserine (weak inhibition) [Fishbein 1966a]; ethanol (6%, 85% inhibition) [Fishbein 1966a]; ethyl beta-hydroxybutyrate (weak inhibition) [Fishbein 1966a]; neostigmine [Fishbein 1966a]; PCMB (0.1 mM) [Fishbein 1966a]; Mg2+ (only inhibition of hydrolytic activity without affecting its lactonizing function) [Fishbein 1966b]
KM in Rattus norvegicus: 2.2 mM for Gamma-caprolactone [Fishbein 1966b]; 3.1 mM for Gamma-octalactone [Fishbein 1966b]; 4 mM for gamma-valerolactone [Fishbein 1966b]; 5.7 mM for Gamma-hydroxycaproate [Fishbein 1966b]; 6 mM for gamma-butyrolactone [Fishbein 1966b]; 20 mM for Gamma-hydroxyvalerate [Fishbein 1966b]; 140 mM for gamma-hydroxybutyrate [Fishbein 1966b]; 0.748 mM for dihydrocoumarin (pH 7.0, 37°C) [Rodrigo 2003]
Localisation in Rattus norvegicus: microsome [Fishbein 1966a, Fishbein 1966b, Rodrigo 2003]
Source tissue in Rattus norvegicus: blood plasma [Fishbein 1966a, Fishbein 1966b]; liver [Fishbein 1966a, Fishbein 1966b, Rodrigo 2003]
Subunits in Rattus norvegicus: x * 43000, SDS-PAGE [Rodrigo 2003]
Molecular weight in Rattus norvegicus: 43000 Da (x * 43000, SDS-PAGE) [Rodrigo 2003]
pH optimum in Rattus norvegicus: 6 (lactonization) [Fishbein 1966a]; 8.6 (hydrolysis) [Fishbein 1966a]; 6 [Fishbein 1966b]; 8.6 [Fishbein 1966b]; 8.8 [Rodrigo 2003]
pH range in Rattus norvegicus: 6-9.6 (pH 6.0: about 70% of maximal activity, pH 9.6: about 55% of maximal activity, hydrolysis of dihydrocoumarin) [Rodrigo 2003]
Temperature optimum in Rattus norvegicus: 32 °C [Fishbein 1966a]; 37 °C (assay at) [Rodrigo 2003]
Temperature range in Rattus norvegicus: 15-37 °C (15°C: about 65% of maximal activity, 37°C: about 90% of maximal activity) [Fishbein 1966a]
pH stability in Rattus norvegicus: 5-10 (almost 100% activity is maintained during the incubation period of 180 min) [Rodrigo 2003]
Thermal stability in Rattus norvegicus: 90 °C (4 min, complete loss of activity) [Fishbein 1966a]; 40-55 °C (180 min, quite stable) [Rodrigo 2003]; 60 °C (90 min, 50% loss of activity) [Rodrigo 2003]
Stability in Rattus norvegicus: freezing destroys 30-50% of the activity [Fishbein 1966a]; Ca2+, 1 mM, stabilizes [Fishbein 1966b]
Storage in Rattus norvegicus: 4°C, purified enzyme is quite stable, showing no decrease in specific activity after storage for 1 month [Rodrigo 2003]
Purification in Rattus norvegicus: the presence of 2.5 mM Ca2+ and 0.1% (w/v) Triton X-100 (as detergent) in the buffers throughout the purification procedure is essential for maintaining the activity of the enzyme. In the absence of calcium and Triton X-100, the enzyme activity is quickly lost [Rodrigo 2003]

Protein in Agrobacterium tumefaciens: studied in [Kataoka 2000]
Substrates and products in Agrobacterium tumefaciens: 2-coumaranone + H2O -> ? (25% of activity compared to L-pantoyl lactone) [Kataoka 2000]; 3,4-dihydrocoumarin + H2O -> ? (23% of activity compared to L-pantoyl lactone) [Kataoka 2000]; L-pantoyl lactone + H2O -> L-pantoic acid (stereospecific hydrolysis) [Kataoka 2000]
Inhibitors (-) in Agrobacterium tumefaciens: 8-hydroxyquinoline (at 2 mM, 50% residual activity) [Kataoka 2000]; AlCl3 (at 2 mM, 66% residual activity) [Kataoka 2000]; EDTA (at 2 mM, 85% residual activity) [Kataoka 2000]; FeCl2 (at 2 mM, 69% residual activity) [Kataoka 2000]; FeCl3 (at 2 mM, 43% residual activity) [Kataoka 2000]; NaN3 (at 2 mM, 84% residual activity) [Kataoka 2000]; PbCl2 (at 2 mM, 62% residual activity) [Kataoka 2000]; SnCl2 (at 2 mM, 62% residual activity) [Kataoka 2000]
KM in Agrobacterium tumefaciens: 2.56 mM for 3,4-dihydrocoumarin (pH 7.4, 30°C) [Kataoka 2000]; 3.59 mM for L-pantoyl lactone (pH 7.4, 30°C) [Kataoka 2000]; 4.55 mM for 2-coumaranone (pH 7.4, 30°C) [Kataoka 2000]
Subunits in Agrobacterium tumefaciens: dimer (2 * 26500, SDS-PAGE) [Kataoka 2000]; amino acid sequence analysis [Kataoka 2000]
Molecular weight in Agrobacterium tumefaciens: 26500 Da (2 * 26500, SDS-PAGE) [Kataoka 2000]; 62000 Da (gel filtration) [Kataoka 2000]
pH optimum in Agrobacterium tumefaciens: 8-8.5 [Kataoka 2000]
pH range in Agrobacterium tumefaciens: 4 (no activity below) [Kataoka 2000]
Temperature optimum in Agrobacterium tumefaciens: 45 °C [Kataoka 2000]
Thermal stability in Agrobacterium tumefaciens: 50 °C (stable below) [Kataoka 2000]; 70 °C (20 min, 54% residual activity) [Kataoka 2000]

Protein in Oryctolagus cuniculus: PON3 (Q9BGN0) [Khersonsky 2006]
Substrates and products in Oryctolagus cuniculus: 5-(thiobutyl)butyrolactone + H2O -> ? (the lactonase and the esterase activity of PON1 is mediated by the His115-His134 dyad) [Khersonsky 2006]; 5-(thioethyl)butyrolactone + H2O -> ? (the lactonase and the esterase activity of PON1 is mediated by the His115-His134 dyad) [Khersonsky 2006]; delta-valerolactone + H2O -> 5-hydroxypentanoic acid [Khersonsky 2006]; gamma-nonalactone + H2O -> 4-hydroxynonanoic acid [Khersonsky 2006]; gamma-undecanoic lactone + H2O -> 4-hydroxyundecanoic acid [Khersonsky 2006]
Metals and ions in Oryctolagus cuniculus: Ca2+ (Asp269 and Glu53 participate in the ligation of catalytic Ca2+) [Khersonsky 2006]
Localisation in Oryctolagus cuniculus: high density lipoprotein-associated enzyme [Khersonsky 2006]
Variants in Oryctolagus cuniculus: H115A (activity with 5-(thioethyl)butyrolactone is 1.1% of wild-type activity, activity with 5-(thiobutyl)butyrolactone is 4.2% of wild-type activity, activity with delta-valerolactone, gamma-nonalactone or gamma-undecanoic lactone is less than 1% of wild-type activity) [Khersonsky 2006]; H115Q/H134Q (activity with 5-(thioethyl)butyrolactone is 0.2% compared to wild-type activity, activity with 5-(thiobutyl)butyrolactone is 0.6% of wild-type activity, activity with delta-valerolactone, gamma-nonalactone or gamma-undecanoic lactone is less than 1% of wild-type activity) [Khersonsky 2006]
Cloning in Oryctolagus cuniculus: wild-type-like rePON1-G2E6 and its various mutants are expressed as fusion proteins with thioredoxin and His6 tags [Khersonsky 2006]
Purification in Oryctolagus cuniculus: wild-type-like rePON1-G2E6 and its various mutants are expressed as fusion proteins with thioredoxin and His6 tags [Khersonsky 2006]

Protein in synthetic construct: chimeric mammalian dubbed G3C9-8His, obtained using directed evolution via gene shuffling of human, rabbit, rat and mouse genes [Renault 2010]; studied in [Ben-David 2012]
Substrates and products in synthetic construct: 2-coumaranone + H2O -> (2-hydroxyphenyl)acetic acid [Renault 2010]
Metals and ions in synthetic construct: Ca2+ [Renault 2010]
Activators (+) in synthetic construct: phosphate [Renault 2010]
kcat/KM in synthetic construct: 131.6 mM-1 s-1 for 2-coumaranone (recombinant lactonase, in 50 mM Tris buffer, 1 mM NaCl, pH 8.0 at 25°C) [Renault 2010]
Storage in synthetic construct: 4°C, 50 mM Tris buffer, 50 mM NaCl, 1 mM CaCl2, 0.1% tergitol, pH 8.0, 1 month [Renault 2010]
Crystal structure in synthetic construct: phosphate ion is bound to the catalytic calcium in the structure of crystallized recombinant G2E6 [Renault 2010]; protein at pH 6.5 and in complex with 2-hydroxyquinoline. The models suggest that promiscuity is driven by coincidental overlaps between the reactive intermediate for the native lactonase reaction and the ground and/or intermediate states of the promiscuous reactions. This overlap is also enabled by different active-site conformations: the lactonase activity utilizes one active-site conformation whereas the promiscuous phosphotriesterase activity utilizes another [Ben-David 2012]
Cloning in synthetic construct: bacterially expressed chimeric G2E6 [Renault 2010]
Names used in synthetic construct: lactonase [Renault 2010]

Protein in Bacillus thuringiensis serovar kurstaki: aiiA (P0CJ63) (4A3) [Thomas 2005]
Substrates and products in Bacillus thuringiensis serovar kurstaki: N-hexanoyl-(S)-homoserine lactone -> N-hexanoyl-(S)-homoserine [Thomas 2005]
Metals and ions in Bacillus thuringiensis serovar kurstaki: Zn2+ [Thomas 2005]
Molecular weight in Bacillus thuringiensis serovar kurstaki: 29000 Da (SDS-PAGE) [Thomas 2005]
Cloning in Bacillus thuringiensis serovar kurstaki: expressed in Escherichia coli DH5alpha [Thomas 2005]
Names used in Bacillus thuringiensis serovar kurstaki: AHL lactonase [Thomas 2005]

Protein in Mus musculus: Pon1 (P52430) [Rozenberg 2008]
Substrates and products in Mus musculus: PON1 is a lipo-lactonase which is associated with high density lipoprotein and possesses antioxidative properties [Rozenberg 2008]
Source tissue in Mus musculus: J774A.1 cell [Rozenberg 2008]; macrophage [Rozenberg 2008]; serum [Rozenberg 2008]
Application in Mus musculus: medicine (PON1 overexpression is associated with decreased diabetes-induced macrophage oxidative stress, decreased diabetes development, and decreased mortality) [Rozenberg 2008]

Protein in Saccharolobus solfataricus P2: php (Q97VT7) [Hiblot 2013a]
Substrates and products in Saccharolobus solfataricus P2: dihydrocoumarin + H2O -> 3-(2-hydroxyphenyl)-propionic acid [Hiblot 2013a]; epsilon-caprolactone + H2O -> ? [Hiblot 2013a]; N-(3-oxohexanoyl)-L-homoserine lactone + H2O -> N-(3-oxohexanoyl)-L-homoserine [Hiblot 2013a]; N-(3-oxooctanoyl)-L-homoserine lactone + H2O -> N-(3-oxooctanoyl)-L-homoserine [Hiblot 2013a]; paraoxon + H2O -> diethylphosphate + 4-nitrophenol [Hiblot 2013a]

Protein in Vulcanisaeta moutnovskia 768-28: VMUT_2255 (F0QXN6) [Hiblot 2013b, Hiblot 2015]
Substrates and products in Vulcanisaeta moutnovskia 768-28: 3-oxo-decanoyl-L-homoserine lactone + H2O -> N-(3-oxodecanoyl)-L-homoserine [Hiblot 2015]; delta-nonalactone + H2O -> 5-hydroxynonanoate [Hiblot 2015]; gamma-caprolactone + H2O -> 4-hydroxyhexanoic acid [Hiblot 2015]; gamma-nonalactone + H2O -> 4-hydroxynonanoate [Hiblot 2015]; no activity with dihydrocoumarin [Hiblot 2015]

Protein in Fusarium oxysporum: studied in [Simizu 1997]
Substrates and products in Fusarium oxysporum: D-pantolactone + H2O -> D-pantoic acid [Simizu 1997]
pH optimum in Fusarium oxysporum: 6.8-7.2 [Simizu 1997]
Temperature optimum in Fusarium oxysporum: 30 °C [Simizu 1997]
Application in Fusarium oxysporum: synthesis (production of pantoic acid, which is used as a Vitamin B2-complex, production of D- and L-pantolactones, which are used as chiral intermediates in chemical synthesis) [Simizu 1997]

Protein in Agrobacterium tumefaciens AKU 316: studied in [Kataoka 2000]
Substrates and products in Agrobacterium tumefaciens AKU 316: 2-coumaranone + H2O -> ? (25% of activity compared to L-pantoyl lactone) [Kataoka 2000]; 3,4-dihydrocoumarin + H2O -> ? (23% of activity compared to L-pantoyl lactone) [Kataoka 2000]; L-pantoyl lactone + H2O -> L-pantoic acid (stereospecific hydrolysis) [Kataoka 2000]

Protein in Sulfolobus islandicus M.16.4: M164_0332 (C4KKZ9) [Hiblot 2012]
Substrates and products in Sulfolobus islandicus M.16.4: delta-valerolactone + H2O -> ? [Hiblot 2012]; dodecanoic-delta-lactone + H2O -> 5-hydroxydodecanoate [Hiblot 2012]; epsilon-caprolactone + H2O -> ? [Hiblot 2012]

Protein in Bacillus thuringiensis: aiiA (P0CJ63) (subsp. Kurstaki) [Charendoff 2013]
Reaction and mechanism in Bacillus thuringiensis: a 1,4-lactone + H2O = a 4-hydroxyacid (upon substrate binding, the zinc-bridging hydroxide anion is effectively protected from re-protonation by the plug-like function of the acyl tails whereupon the ring-opening reaction can proceed. Subsequent protonation of the product's alkoxide group can then be accomplished by the intramolecular proton transfer from the intermediate state's carboxylic acid group where the resulting carboxylate group better accommodates the still-neighboring zinc ion) [Charendoff 2013]
Substrates and products in Bacillus thuringiensis: enzyme degrades acetylate homoserine lactones in a tail length independent manner, but the presence of the tail is required for activity. Residue Y194 seems to show efficacy in stabilizing the intermediate state. The proton shuttling necessary for catalytic activity might be mediated by both water and substrate-based intra-molecular proton transfer. Upon substrate binding, the zinc-bridging hydroxide anion is effectively protected from re-protonation by the plug-like function of the acyl tails whereupon the ring-opening reaction can proceed. Subsequent protonation of the product's alkoxide group can then be accomplished by the intramolecular proton transfer from the intermediate state's carboxylic acid group where the resulting carboxylate group better accommodates the still-neighboring zinc ion [Charendoff 2013]
Names used in Bacillus thuringiensis: AiiA [Charendoff 2013]

Protein in Sulfolobus acidocaldarius DSM 639: pte (Q4J6Z8) [Bzdrenga 2014]
Substrates and products in Sulfolobus acidocaldarius DSM 639: 7-oxo-N-(2-oxotetrahydrofuran-3-yl)nonanamide + H2O -> 3-hydroxy-2-[(7-oxononanoyl)amino]propanoic acid [Bzdrenga 2014]; epsilon-caprolactone + H2O -> 6-hydroxyhexanoate [Bzdrenga 2014]

Protein in Bacillus thuringiensis serovar kurstaki 4A3: aiiA (P0CJ63) (4A3) [Thomas 2005]
Substrates and products in Bacillus thuringiensis serovar kurstaki 4A3: N-hexanoyl-(S)-homoserine lactone -> N-hexanoyl-(S)-homoserine [Thomas 2005]

Substrates and products in Bacillus thuringiensis serovar kurstaki BGSC 4A3: N-hexanoyl-(S)-homoserine lactone -> N-hexanoyl-(S)-homoserine [Thomas 2005]

References:
[Fishbein 1966a] Fishbein, W.N.; Bessman, S.P. Purification and properties of an enzyme in human blood and rat liver microsomes catalyzing the formation and hydrolysis of gamma-lactones. I. Tissue localization, stoichiometry, specificity, distinction from esterase (1966), J. Biol. Chem., 241, 4835-4841.
[Fishbein 1966b] Fishbein, W.N.; Bessman, S.P. Purification and properties of an enzyme in human blood and rat liver microsomes catalyzing the formation and hydrolysis of gamma-lactones. II. Metal ion effects, kinetics, and equilibria (1966), J. Biol. Chem., 241, 4842-4847.
[Rodrigo 2003] Rodrigo, L.; Gil, F.; Hernandez, A.F.; Lopez, O.; Pla, A. Identification of paraoxonase 3 in rat liver microsomes: purification and biochemical properties (2003), Biochem. J., 376, 261-268.
[Kataoka 2000] Kataoka, M.; Nomura, J.I.; Shinohara, M.; Nose, K.; Sakamoto, K.; Shimizu, S. Purification and characterization of a novel lactonohydrolase from Agrobacterium tumefaciens (2000), Biosci. Biotechnol. Biochem., 64, 1255-1262.
[Simizu 1997] Simizu, S.; Ogawa, J.; Kataoka, M.; Kobayashi, M. Screening of novel microbial enzymes for the production of biologically and chemically useful compounds (1997), New Enzymes for Organic Synthesis, 1, 45-88.
[Thomas 2005] Thomas, P.W.; Stone, E.M.; Costello, A.L.; Tierney, D.L.; Fast, W. The quorum-quenching lactonase from Bacillus thuringiensis is a metalloprotein (2005), Biochemistry, 44, 7559-7569.
[Khersonsky 2006] Khersonsky, O.; Tawfik, D.S. The histidine 115-histidine 134 dyad mediates the lactonase activity of mammalian serum paraoxonases (2006), J. Biol. Chem., 281, 7649-7656.
[Rozenberg 2008] Rozenberg, O.; Shiner, M.; Aviram, M.; Hayek, T. Paraoxonase 1 (PON1) attenuates diabetes development in mice through its antioxidative properties (2008), Free Radic. Biol. Med., 44, 1951-1959.
[Renault 2010] Renault, F.; Carus, T.; Clery-Barraud, C.; Elias, M.; Chabriere, E.; Masson, P.; Rochu, D. Integrative analytical approach by capillary electrophoresis and kinetics under high pressure optimized for deciphering intrinsic and extrinsic cofactors that modulate activity and stability of human paraoxonase (PON1) (2010), J. Chromatogr. B Analyt. Technol. Biomed. Life Sci., 878, 1346-1355.
[Hiblot 2012] Hiblot, J.; Gotthard, G.; Chabriere, E.; Elias, M. Structural and enzymatic characterization of the lactonase SisLac from Sulfolobus islandicus (2012), PLoS One, 7, e47028.
[Hiblot 2013a] Hiblot, J.; Gotthard, G.; Elias, M.; Chabriere, E. Differential active site loop conformations mediate promiscuous activities in the lactonase SsoPox (2013), PLoS One, 8, e75272.
[Hiblot 2013b] Hiblot, J.; Gotthard, G.; Champion, C.; Chabriere, E.; Elias, M. Crystallization and preliminary X-ray diffraction analysis of the lactonase VmoLac from Vulcanisaeta moutnovskia (2013), Acta Crystallogr. Sect. F, 69, 1235-1238.
[Bzdrenga 2014] Bzdrenga, J.; Hiblot, J.; Gotthard, G.; Champion, C.; Elias, M.; Chabriere, E. SacPox from the thermoacidophilic crenarchaeon Sulfolobus acidocaldarius is a proficient lactonase (2014), BMC Res. Notes, 7, 333.
[Ben-David 2012] Ben-David, M.; Elias, M.; Filippi, J.J.; Dunach, E.; Silman, I.; Sussman, J.L.; Tawfik, D.S. Catalytic versatility and backups in enzyme active sites: the case of serum paraoxonase 1 (2012), J. Mol. Biol., 418, 181-196.
[Charendoff 2013] Charendoff, M.; Shah, H.; Briggs, J. New insights into the binding and catalytic mechanisms of Bacillus thuringiensis lactonase: insights into B. thuringiensis AiiA mechanism (2013), PLoS ONE, 8, e75395.
[Hiblot 2015] Hiblot, J.; Bzdrenga, J.; Champion, C.; Chabriere, E.; Elias, M. Crystal structure of VmoLac, a tentative quorum quenching lactonase from the extremophilic crenarchaeon Vulcanisaeta moutnovskia (2015), Sci. Rep., 5, 8372.